Sco-GEM: Inositol Metabolism
Organism: Streptomyces coelicolor A3(2)
2 reactions and 4 genes.
The model file names no subsystems; reactions are grouped by the subsystem or pathway that their identifiers have in BiGG, VMH, KEGG or MetaCyc, so a group may be only a fragment of its pathway.

1. myo-Inositol-1-phosphate synthase (MI1PS2), EC 5.5.1.4
   D-Glucose 6-phosphate -> 1L-myo-Inositol 1-phosphate  (cytoplasm)
   Genes: SCE29.12c [SCO3243] or SCH24.21c [SCO3899] or SC3F9.08 [SCO6573]

2. methylmalonate-semialdehyde dehydrogenase (malonic semialdehyde) (MMSAD3), EC 1.2.1.27
   CoA + Malonate semialdehyde + NAD+ -> Acetyl-CoA + CO2 + NADH  (cytoplasm)
   Genes: SCO2726

Genes: SCE29.12c, SCH24.21c, SC3F9.08, SCO2726